Pathway: isopentenyl diphosphate biosynthesis via DXP pathway
Organism: Mycolicibacterium smegmatis (strain ATCC 700084 / mc(2)155) (Mycobacterium smegmatis)

Class: Isoprenoid biosynthesis

Sub-pathway: isopentenyl diphosphate from 1-deoxy-D-xylulose 5-phosphate
Step 1 of 6: 1-deoxy-D-xylulose 5-phosphate reductoisomerase, gene dxr (MSMEG_2578), UniProt A0QVH7, EC 1.1.1.267
  1-deoxy-D-xylulose 5-phosphate + NADPH + H(+) => 2-C-methyl-D-erythritol 4-phosphate + NADP(+) [RHEA:13717]
  Cofactors: Mg(2+), Mn(2+)
  Evidence for the pathway: by sequence model
Step 3 of 6: 4-diphosphocytidyl-2-C-methyl-D-erythritol kinase, gene ispE (MSMEG_5436), UniProt A0R3D7, EC 2.7.1.148
  4-CDP-2-C-methyl-D-erythritol + ATP = 4-CDP-2-C-methyl-D-erythritol 2-phosphate + ADP + H(+) [RHEA:18437]
  Evidence for the pathway: by sequence model
